Organism: Homo sapiens

Components:
EIF4E (Eukaryotic translation initiation factor 4E, UniProt P06730)
FMR1 (Fragile X messenger ribonucleoprotein 1, UniProt Q06787)
CYFIP1 (Cytoplasmic FMR1-interacting protein 1, UniProt Q7L576)

Evidence: biological system reconstruction evidence based on inference from background scientific knowledge used in manual assertion (ECO:0005547)
References: PMID 26013047, PMID 18805096

Complex: eIF4E-CYFIP1-FMRP translational repressor complex
Complex Portal accession: CPX-2349
Also called: CYFIP1-EIF4E-FMR1 complex

Represses the translation of specific classes of mRNAs by competing with the binding of eIF4G to m7GTP cap-bound eIF4E on the 5′UTR of mRNA. The complex is present at synapses and synaptic activity releases CYFIP1 from eIF4E, as well as from bound RNAs, resulting in the alleviation of translation repression. Complex formation increases in presence of the brain cytoplasmic RNA BC1.

Gene Ontology: translation regulator activity (GO:0045182); excitatory synapse (GO:0060076); translation repressor complex (GO:1903502); negative regulation of translation (GO:0017148)